Pathway: adenosylcobalamin biosynthesis
Organism: Methanococcus voltae

Class: Cofactor biosynthesis

Member: Probable cobyric acid synthase, gene cobQ, UniProt P21157
  Function: Catalyzes amidations at positions B, D, E, and G on adenosylcobyrinic A,C-diamide. NH(2) groups are provided by glutamine, and one molecule of ATP is hydrogenolyzed for each amidation (By similarity).
